L-phenylalanine biosynthesis I

Source: MetaCyc pathway diagram

Identifier: PHESYN

Processes:
1. chorismate <=> prephenate
   catalysed by: chorismate mutase; PheA (inhibited by (S)-2-hydroxyglutarate, 2,4,6-trinitrobenzene sulfonate, prephenate, citrate, phe); chorismate mutase [chloroplast] (needs or is activated by trp [chloroplast]) (inhibited by phe [chloroplast], tyr [chloroplast]); AroA (inhibited by prephenate); TyrA (inhibited by tyr, prephenate); AroH (inhibited by prephenate)
2. prephenate + H+ <=> CO2 + keto-phenylpyruvate + H2O
   catalysed by: PheC; PheA (needs or is activated by leu, met) (inhibited by trp, phe); PheA (inhibited by cis-aconitate, tetranitromethane, trans-aconitate, α-oxo-1-carboxy-5,6-dihydrothiopyranpropanoate S-oxide, chorismate, N-ethylmaleimide, 5,5'-dithio-bis-2-nitrobenzoate, phe, α-oxo-1-carboxy-4-tetrahydrothiopyranpropanoate S-oxide)
3. keto-phenylpyruvate + glu <=> phe + 2-oxoglutarate
   catalysed by: aromatic amino acid transaminase; HisC (needs or is activated by PLP) (inhibited by L-histidinol phosphate, tyr, phe); AspC (needs or is activated by PLP) (inhibited by 2-methylaspartate, maleate); IlvE; aromatic amino acid aminotransferase I; tryptophan aminotransferase [cytoplasm]; phenylalanine transaminase; AroJ (inhibited by glu); TyrB (needs or is activated by PLP) (inhibited by tyr, 3-methyl-2-oxobutanoate, leu)
